OptFlux repository model iCM925: Valine, leucine and isoleucine biosynthesis /// Valine, leucine and isoleucine degradation
Organism: an organism that the file does not name
2 reactions and 2 genes.

1. Isoleucine transaminase, EC 2.6.1.42
   akg + ile-L ⇌ 3mop + glu-L  (cytoplasm)
   Genes: Cbei_1043 or Cbei_4313

2. Leucine transaminase, EC 2.6.1.42, 2.6.1.6, 2.6.1.67
   akg + leu-L ⇌ 4mop + glu-L  (cytoplasm)
   Genes: Cbei_1043 or Cbei_4313